# TM4SF5-ITGA5-EGFR complex

Organism: Homo sapiens
Source: CORUM
Cell line: SNU761 live cells
Purification: coimmunoprecipitation; fluorescence correlation spectroscopy
Reference: PMID 28073834

Subunits (3):
- EGFR (epidermal growth factor receptor): Epidermal growth factor receptor
- ITGA5 (integrin subunit alpha 5): Integrin alpha-5
- TM4SF5 (transmembrane 4 L six family member 5): Transmembrane 4 L6 family member 5

Functions: plasma membrane; cell migration
